2-cyano-3,12-dioxooleana-1,9(11)-dien-28-oic acid methyl amide
Homo sapiens, Comparative Toxicogenomics Database, MeSH C530803

2-cyano-3,12-dioxooleana-1,9(11)-dien-28-oic acid methyl amide results in increased activity of protein:
- NFE2L2 (PMID 22746536)

2-cyano-3,12-dioxooleana-1,9(11)-dien-28-oic acid methyl amide results in decreased phosphorylation of protein:
- STAT3 (PMID 17363558)
